Curated chemical-gene interactions, Comparative Toxicogenomics Database
Organism: Rattus norvegicus

The compound results in increased expression of mRNA:
- Apc, Axin1, Ccnd1, Ctnnb1, Dcx, Fzd1, Lef1, Lrp6, Nes, Neurod1, Pax6, Stat3, Wnt1, Wnt3 (PMID 26420483)

The compound results in decreased expression of mRNA:
- Dkk1, Gsk3b (PMID 26420483)

The compound results in decreased phosphorylation of protein:
- Ctnnb1 (PMID 26420483)

The compound results in increased phosphorylation of protein:
- Gsk3b (PMID 26420483)

Interactions in context:
- the compound inhibits the reaction [APP protein modified form results in decreased expression of APC mRNA] (PMID 26420483)
- the compound inhibits the reaction [APP protein modified form results in decreased expression of AXIN1 mRNA] (PMID 26420483)
- the compound inhibits the reaction [APP protein modified form results in decreased expression of CCND1 mRNA] (PMID 26420483)
- the compound inhibits the reaction [APP protein modified form results in decreased expression of CTNNB1 mRNA] (PMID 26420483)
- the compound inhibits the reaction [APP protein modified form results in decreased expression of DCX mRNA] (PMID 26420483)
- the compound inhibits the reaction [APP protein modified form results in decreased expression of FZD1 mRNA] (PMID 26420483)
- the compound inhibits the reaction [APP protein modified form results in decreased expression of LEF1 mRNA] (PMID 26420483)
- the compound inhibits the reaction [APP protein modified form results in decreased expression of LRP6 mRNA] (PMID 26420483)
- the compound inhibits the reaction [APP protein modified form results in decreased expression of NES mRNA] (PMID 26420483)
- the compound inhibits the reaction [APP protein modified form results in decreased expression of NEUROD1 mRNA] (PMID 26420483)
- the compound inhibits the reaction [APP protein modified form results in decreased expression of PAX6 mRNA] (PMID 26420483)
- the compound inhibits the reaction [APP protein modified form results in decreased expression of STAT3 mRNA] (PMID 26420483)
- the compound inhibits the reaction [APP protein modified form results in decreased expression of WNT1 mRNA] (PMID 26420483)
- the compound inhibits the reaction [APP protein modified form results in decreased expression of WNT3 mRNA] (PMID 26420483)
- the compound inhibits the reaction [APP protein modified form results in increased expression of DKK1 mRNA] (PMID 26420483)
- the compound inhibits the reaction [APP protein modified form results in increased expression of GSK3B mRNA] (PMID 26420483)
- the compound inhibits the reaction [APP protein modified form results in increased expression of WIF1 mRNA] (PMID 26420483)
- CYP2E1 protein affects the metabolism of the compound (PMID 1438522)
- the compound inhibits the reaction [Ethanol promotes the reaction [[KCNJ3 protein binds to KCNJ6 protein] which results in increased transport of Potassium]] (PMID 18977371)
- the compound inhibits the reaction [[KCNJ5 protein binds to KCNJ3 protein] which results in increased transport of Potassium] (PMID 18977371)

Effects on cell and tissue processes:
- the compound results in increased activation of protein kinase B activity, in Hippocampus, Neural Stem Cells, Cells, Cultured (PMID 26420483)
- the compound results in increased cell proliferation in forebrain, in Hippocampus, Neural Stem Cells (PMID 26420483)
- the compound results in increased positive regulation of canonical Wnt signaling pathway, in Hippocampus, Neural Stem Cells (PMID 26420483)
- the compound results in increased positive regulation of neuroblast proliferation, in Hippocampus, Neural Stem Cells (PMID 26420483)
- the compound inhibits the reaction [APP protein modified form results in decreased positive regulation of neurogenesis], in Dentate Gyrus, Neural Stem Cells (PMID 26420483)
- the compound inhibits the reaction [APP protein modified form results in increased positive regulation of neuron death], in Dentate Gyrus, Neurons (PMID 26420483)
- the compound results in increased positive regulation of neuron differentiation, in Hippocampus, Neural Stem Cells (PMID 26420483)
- the compound results in increased positive regulation of phosphatidylinositol 3-kinase signaling, in Hippocampus, Neural Stem Cells, Cells, Cultured (PMID 26420483)

Compound: Ethosuximide (MeSH D005013)
